Organism: Saccharomyces cerevisiae S288C
Source: Saccharomyces Genome Database

Targets (1):
- POM33 (YLL023C), nucleoporin POM33: Western blot

Regulator: ASI2
Regulator gene: YNL159C, Asi2p
